MNXR138199: Cytochrome b Cytochrome c electron transfer

Reaction: Ferrocytochrome C + ferricytochrome b = Ferrocytochrome + Ferricytochrome c
Not balanced or not checked.
Compounds:
- Ferrocytochrome C (MNXM1108006; biggM:focytC), C42H52FeN8O6S2, charge 0, SMILES CNC(=O)C(N)CSC(C)C1=C2/C=C3\N=C(/C=C4[N-]C(=C\C5=N/C(=C\C(=C1C)[N-]2)C(C)=C5CCC(=O)O)\C(CCC(=O)O)=C\4C)C(C(C)SCC(N)C(=O)NC)=C3C.[Fe+2]
- ferricytochrome b (MNXM11551; chebi:5022)
- Ferrocytochrome (MNXM5750; hmdb:HMDB0012947), C33H32FeN4O4, charge 2, SMILES C=CC1=C2C=C3C(C)=C(C)C4=[N+]3[Fe]35N6C(=C4)C(C)=C(CCC(=O)O)C6=CC4=[N+]3C(=CC(=C1C)N25)C(C)=C4CCC(=O)O
- Ferricytochrome c (MNXM731954; biggM:ficytC), C42H52FeN8O6S2, charge 1, SMILES CNC(=O)C(N)CSC(C)C1=C2/C=C3\N=C(/C=C4[N-]C(=C\C5=N/C(=C\C(=C1C)[N-]2)C(C)=C5CCC(=O)O)\C(CCC(=O)O)=C\4C)C(C(C)SCC(N)C(=O)NC)=C3C.[Fe+3]

The same reaction in each source database:
- BiGG CYTBCYTC (Cytochrome b Cytochrome c electron transfer): Ferricytochrome b + Ferrocytochrome C = Ferrocytochrome c C42H53FeN8O6S2 + Ferricytochrome c
